Pathway figure: Regulation of metastasis in colorectal adenocarcinoma: A collision between development and tumor biology
Paper: Regulation of metastasis in colorectal adenocarcinoma: A collision between development and tumor biology. J. Joshua Smith, et al. Surgery. ;144(3):353-366. PMC2594010, Figure 2
Possible Homo sapiens genes, matched automatically to the figure's text: WNT1, CDH1, CTNNB1, GSK3B, APC, MYC, CCND1

Caption: Wnt ligand interaction with the LRP receptor complex activates the pathway and β-catenin levels increase intracellularly. β-catenin translocates to the nucleus where it forms a transcriptional regulatory complex with TCF/LEF to activate transcription of cyclin D1, c-Myc and other downstream targets. E-cadherin negatively regulates Wnt signaling. E-cadherin binds and sequesters β-catenin to the plasma cell membrane at the adherens junctions, rendering it unavailable for transcriptional activity. Maintenance of low β-catenin levels by axin occur in the absence of Wnt ligand. Axin coordinates the β-catenin destruction complex (casein kinase 1a (Ck1a), glycogen synthase kinase 3β (Gsk3β), the tumor suppressor adenomatous polyposis coli (APC) and protein phosphatase 2A (PP2A)). Together, these components lead to the sequential phosphorylation of β-catenin and eventual proteasomal degradation.
